Cep63 (MGI:MGI:2158560)
GO-CAM causal activity model. Organism: Mus musculus.

Annotated activities:
- Cep63 acts causally upstream of or within meiotic telomere clustering (occurs in spermatocyte) [mutant phenotype: PMID 26158450]
- Cep63 acts causally upstream of or within negative regulation of intrinsic apoptotic signaling pathway by p53 class mediator (occurs in neural stem cell (part of cerebral cortex)) [genetic interaction: PMID 26158450]
- Cep63 acts causally upstream of or within centriole replication (occurs in spermatocyte) [mutant phenotype: PMID 26158450]
- Cep63 acts causally upstream of or within protein localization to centrosome (occurs in cerebral cortex; occurs in neural stem cell; primary input Cep152) [mutant phenotype: PMID 26158450]
- Cep63 acts causally upstream of or within reciprocal meiotic recombination (occurs in spermatocyte) [mutant phenotype: PMID 26158450]
- Cep63 acts causally upstream of or within centrosome duplication (occurs in cerebral cortex; occurs in neural stem cell) [mutant phenotype: PMID 26158450]
Other statements:
- Cep63 (located in centrosome (part of cerebral cortex; part of neural stem cell)) [direct assay: PMID 26158450]